A compound

[Properties]
- Formula: C23H26N5O7S. Na
- Exact mass: 539.1451
- Mol weight: 539.54

This compound is Piperacillin sodium.
KEGG compound C07361
Also called: Pipracil

[Comment]
- Same as: D00466

[Cross-references]
- CAS: 59703-84-3
- PubChem: 9565
- ChEBI: 8233
- J-GLOBAL: J18.443H
